MNXR192670: Tetrapeptide L,D-carboxypeptidase

Reaction: D-alanine (MNXM1105731) + L-alanyl-gamma-D-glutamyl-meso-2,6-diaminoheptanedioate (MNXM1107671) = H(+) (MNXM1) + L-alanine-D-glutamate-meso-2,6-diaminoheptanedioate-D-alanine (MNXM59271) + H2O (WATER)
Mass and charge balanced.

The same reaction in each source database:
- BiGG 4PCP (Tetrapeptide L,D-carboxypeptidase): L-alanine-D-glutamate-meso-2,6-diaminoheptanedioate + D-Alanine = L-alanine-D-glutamate-meso-2,6-diaminoheptanedioate-D-alanine + H2O H2O
- BiGG 4PCPpp (Tetrapeptide L,D-carboxypeptidase (periplasm)): L-alanine-D-glutamate-meso-2,6-diaminoheptanedioate + D-Alanine = L-alanine-D-glutamate-meso-2,6-diaminoheptanedioate-D-alanine + H2O H2O
